Organism: Bos taurus
Type: enzyme
General function: Involved in zinc ion binding

## Associated metabolites
Zinc

Protein: PR domain zinc finger protein 9 (gene PRDM9, UniProt A3RLY6, BMDBP02470)